Cholesterol biosynthesis in Rattus norvegicus (Rat)

Class: Steroid biosynthesis

Member: Delta(24)-sterol reductase, gene Dhcr24, UniProt Q5BQE6, EC 1.3.1.72
  desmosterol + NADPH + H(+) => cholesterol + NADP(+) [RHEA:36391]
  lanosterol + NADPH + H(+) => 24,25-dihydrolanosterol + NADP(+) [RHEA:33919]
  zymosterol + NADPH + H(+) => 5alpha-cholest-8-en-3beta-ol + NADP(+) [RHEA:36399]
  Cofactors: FAD
  Location: Endoplasmic reticulum membrane; Single-pass membrane protein. Golgi apparatus membrane; Single-pass membrane protein
  Function: Catalyzes the reduction of the delta-24 double bond of sterol intermediates during cholesterol biosynthesis. In addition to its cholesterol-synthesizing activity, can protect cells from oxidative stress by reducing caspase 3 activity during apoptosis induced by oxidative stress. Also protects against amyloid-beta peptide-induced apoptosis.
  Evidence for the pathway: by similarity
Member: 7-dehydrocholesterol reductase, gene Dhcr7, UniProt Q9Z2Z8, EC 1.3.1.21
  7-dehydrocholesterol + NADPH + H(+) => cholesterol + NADP(+) [RHEA:23984] PMID:10329655
  7-dehydrodesmosterol + NADPH + H(+) => desmosterol + NADP(+) [RHEA:46740]
  Location: Endoplasmic reticulum membrane; Multi-pass membrane protein
  Function: Oxidoreductase that catalyzes the last step of the cholesterol synthesis pathway, which transforms cholesta-5,7-dien-3beta-ol (7-dehydrocholesterol,7-DHC) into cholesterol by reducing the C7-C8 double bond of its sterol core (PubMed:10329655). Can also metabolize cholesta-5,7,24-trien-3beta-ol (7-dehydrodemosterol, 7-DHD) to desmosterol, which is then metabolized by the Delta(24)-sterol reductase (DHCR24) to cholesterol (By similarity). Modulates ferroptosis (a form of regulated cell death driven by iron-dependent lipid peroxidation) through the metabolic breakdown of the anti-ferroptotic metabolites 7-DHC and 7-DHD which, when accumulated, divert the propagation of peroxyl radical-mediated damage from phospholipid components to its sterol core, protecting plasma and mitochondrial membranes from phospholipid autoxidation (By similarity).
  Function: Together with cholestenol Delta-isomerase/EBP, forms part of the microsomal antiestrogen binding site (AEBS), a multiprotein complex located in the ER membrane. This complex is responsible for cholesterol-5,6-epoxide hydrolase (ChEH) activity, which consists in the hydration of cholesterol-5,6-epoxides (5,6-EC) into cholestane-3beta,5alpha,6beta-triol (CT). Within this complex, it cooperates in the binding of substrates to ChEH, while EBP carries the catalytic activity.
  Evidence for the pathway: experimental (PMID:10329655)
Member: 3-beta-hydroxysteroid-Delta(8),Delta(7)-isomerase, gene Ebp, UniProt Q9JJ46, EC 5.3.3.5, 3.3.2.11
  lathosterol => 5alpha-cholest-8-en-3beta-ol [RHEA:15281]
  zymosterol => 5alpha-cholesta-7,24-dien-3beta-ol [RHEA:33999] PMID:11171067
  5,6alpha-epoxy-5alpha-cholestan-3beta-ol + H2O => 5alpha-cholestane-3beta,5,6beta-triol [RHEA:11964]
  5,6beta-epoxy-5beta-cholestan-3beta-ol + H2O => 5alpha-cholestane-3beta,5,6beta-triol [RHEA:15113]
  Regulation: Enzymatic activity is induced by 25-hydroxycholesterol, cholestyramine and lovastatin.
  Location: Endoplasmic reticulum membrane; Multi-pass membrane protein. Nucleus envelope. Cytoplasmic vesicle
  Function: Isomerase that catalyzes the conversion of Delta(8)-sterols to their corresponding Delta(7)-isomers.
  Function: Component of the microsomal antiestrogen binding site (AEBS), a multiproteic complex at the ER membrane that consists of an association between EBP and 7-dehydrocholesterol reductase/DHCR7. This complex is responsible for cholesterol-5,6-epoxide hydrolase (ChEH) activity, which consists in the hydration of cholesterol-5,6-epoxides (5,6-EC) into cholestane-3beta,5alpha,6beta-triol (CT). The precise role of each component of this complex has not been described yet.
  Evidence for the pathway: experimental (PMID:11171067)
Member: Delta(14)-sterol reductase LBR, gene Lbr, UniProt O08984, EC 1.3.1.70
  5alpha-cholest-8,14-dien-3beta-ol + NADPH + H(+) = 5alpha-cholest-8-en-3beta-ol + NADP(+) [RHEA:46456]
  4,4-dimethyl-5alpha-cholesta-8,24-dien-3beta-ol + NADP(+) = 4,4-dimethyl-5alpha-cholesta-8,14,24-trien-3beta-ol + NADPH + H(+) [RHEA:18561]
  4,4-dimethyl-8,14-cholestadien-3beta-ol + NADPH + H(+) = 4,4-dimethyl-5alpha-cholest-8-en-3beta-ol + NADP(+) [RHEA:46812]
  Location: Nucleus inner membrane; Multi-pass membrane protein. Nucleus. Cytoplasm. Endoplasmic reticulum membrane
  Function: Catalyzes the reduction of the C14-unsaturated bond of lanosterol, as part of the metabolic pathway leading to cholesterol biosynthesis (By similarity). Plays a critical role in myeloid cell cholesterol biosynthesis which is essential to both myeloid cell growth and functional maturation (By similarity). Mediates the activation of NADPH oxidases, perhaps by maintaining critical levels of cholesterol required for membrane lipid raft formation during neutrophil differentiation (By similarity). Anchors the lamina and the heterochromatin to the inner nuclear membrane (By similarity).
Member: Methylsterol monooxygenase 1, gene Msmo1, UniProt O35532, EC 1.14.18.9
  4,4-dimethyl-5alpha-cholest-7-en-3beta-ol + 6 Fe(II)-[cytochrome b5] + 3 O2 + 5 H(+) => 4alpha-carboxy-4beta-methyl-5alpha-cholest-7-ene-3beta-ol + 6 Fe(III)-[cytochrome b5] + 4 H2O [RHEA:55220] PMID:7228857
  4,4-dimethyl-5alpha-cholesta-8,24-dien-3beta-ol + 6 Fe(II)-[cytochrome b5] + 3 O2 + 5 H(+) => 4beta-methylzymosterol-4alpha-carboxylate + 6 Fe(III)-[cytochrome b5] + 4 H2O [RHEA:55244]
  4alpha-methylzymosterol + 6 Fe(II)-[cytochrome b5] + 3 O2 + 5 H(+) => 4alpha-carboxyzymosterol + 6 Fe(III)-[cytochrome b5] + 4 H2O [RHEA:47056]
  4alpha-methyl-5alpha-cholest-7-en-3beta-ol + 6 Fe(II)-[cytochrome b5] + 3 O2 + 5 H(+) => 4alpha-carboxy-5alpha-cholest-7-en-3beta-ol + 6 Fe(III)-[cytochrome b5] + 4 H2O [RHEA:62768] PMID:7228857
  4,4-dimethyl-5alpha-cholest-8-en-3beta-ol + 6 Fe(II)-[cytochrome b5] + 3 O2 + 5 H(+) => 4alpha-carboxy-4beta-methyl-5alpha-cholest-8-en-3beta-ol + 6 Fe(III)-[cytochrome b5] + 4 H2O [RHEA:62776]
  4alpha-methyl-5alpha-cholest-8-en-3beta-ol + 6 Fe(II)-[cytochrome b5] + 3 O2 + 5 H(+) => 4alpha-carboxy-5alpha-cholest-8-ene-3beta-ol + 6 Fe(III)-[cytochrome b5] + 4 H2O [RHEA:62780]
  Cofactors: Fe cation
  Location: Endoplasmic reticulum membrane; Multi-pass membrane protein
  Evidence for the pathway: curator inference (PMID:4394229, PMID:7228857)
Member: Diphosphomevalonate decarboxylase, gene Mvd, UniProt Q62967, EC 4.1.1.33
  (R)-5-diphosphomevalonate + ATP = isopentenyl diphosphate + ADP + CO2 + phosphate [RHEA:23732]
  Location: Cytoplasm
  Function: Catalyzes the ATP dependent decarboxylation of (R)-5-diphosphomevalonate to form isopentenyl diphosphate (IPP). Functions in the mevalonate (MVA) pathway leading to isopentenyl diphosphate (IPP), a key precursor for the biosynthesis of isoprenoids and sterol synthesis.
  Evidence for the pathway: curator inference
Member: Lathosterol oxidase, gene Sc5d, UniProt Q9EQS5, EC 1.14.19.20
  a Delta(7)-sterol + 2 Fe(II)-[cytochrome b5] + O2 + 2 H(+) => a Delta(5),Delta(7)-sterol + 2 Fe(III)-[cytochrome b5] + 2 H2O [RHEA:54320] PMID:4019441, PMID:9056262
  lathosterol + 2 Fe(II)-[cytochrome b5] + O2 + 2 H(+) => 7-dehydrocholesterol + 2 Fe(III)-[cytochrome b5] + 2 H2O [RHEA:46556]
  5alpha-cholesta-7,24-dien-3beta-ol + 2 Fe(II)-[cytochrome b5] + O2 + 2 H(+) => 7-dehydrodesmosterol + 2 Fe(III)-[cytochrome b5] + 2 H2O [RHEA:47184]
  Cofactors: Fe cation
  Location: Endoplasmic reticulum membrane; Multi-pass membrane protein
  Evidence for the pathway: experimental (PMID:4019441)
